Pyridoxal 5'-phosphate biosynthesis in Streptococcus pneumoniae (strain P1031)

Class: Cofactor biosynthesis

Member: Pyridoxal 5'-phosphate synthase subunit PdxS, gene pdxS (SPP_1488), UniProt C1CLG7, EC 4.3.3.6
  aldehydo-D-ribose 5-phosphate + D-glyceraldehyde 3-phosphate + L-glutamine = pyridoxal 5'-phosphate + L-glutamate + phosphate + 3 H2O + H(+) [RHEA:31507]
  Evidence for the pathway: by sequence model
Member: Pyridoxal 5'-phosphate synthase subunit PdxT, gene pdxT (SPP_1487), UniProt C1CLG6, EC 4.3.3.6, 3.5.1.2
  aldehydo-D-ribose 5-phosphate + D-glyceraldehyde 3-phosphate + L-glutamine = pyridoxal 5'-phosphate + L-glutamate + phosphate + 3 H2O + H(+) [RHEA:31507]
  L-glutamine + H2O = L-glutamate + NH4(+) [RHEA:15889]
  Function: Catalyzes the hydrolysis of glutamine to glutamate and ammonia as part of the biosynthesis of pyridoxal 5'-phosphate. The resulting ammonia molecule is channeled to the active site of PdxS.
  Evidence for the pathway: by sequence model
